RpoN regulon
Desulfovibrio salexigens DSM 2638, RegPrecise 3

Biological process: Zinc homeostasis; Nitrogen metabolism; Motility; Metabolite transport; Intercellular adhesion; Cell wall metabolism
Regulator family: Sigma54
Regulator locus tag: Desal_2255
Regulog: RpoN - Desulfovibrionales
Regulator type: Transcription factor
Size: 130 genes in 53 operons
Method: comparative genomics reconstruction; positions are relative to the first gene's start codon

Regulated operons:
- Desal_3525-Desal_3526. Site: AAAGGCACTCCCTTTGCAG at -57 (score 4.1). Genes: Desal_3525: hypothetical protein; Desal_3526: membrane protein of unknown function DUF81.
- Desal_3524. Site: ATTGGCACCCTGTTTGCTA at -300 (score 5.1). Genes: Desal_3524: cationic amino acid transporter.
- Desal_3506-Desal_3507-Desal_3508. Site: TCTGGCATAACGAGTGCTT at -81 (score 4.3). Genes: Desal_3506: Response regulator containing CheY-like receiver, AAA-type ATPase, and DNA-binding domains; Desal_3507: CBS domain containing protein; Desal_3508: Di- and tricarboxylate transporters.
- nifA-2. Site: GCTGGCACTTACTTTGCTT at -29 (score 4.8). Genes: nifA-2 (Desal_0518): transcriptional regulator, NifA subfamily, Fis Family.
- adh. Site: TTTGGCACACGTCTTGCCC at -92 (score 5). Genes: adh (Desal_0284): alcohol dehydrogenase, iron-containing( EC:1.1.1.1 ).
- Desal_0361-Desal_0362-fhcC-fhcD. Site: TATGGCATGTCTTATGCTA at -20 (score 4.8). Genes: Desal_0361: Formate dehydrogenase, alpha subunit; Desal_0362: 4Fe-4S ferredoxin iron-sulfur binding domain protein; fhcC (Desal_0363): Periplasmic [Fe] hydrogenase large subunit (EC 1.12.7.2); fhcD (Desal_0364): Fe-S-cluster-containing hydrogenase components 2.
- Desal_0829-Desal_0830-Desal_0831-Desal_0832. Site: GTAGGTACGGATTCTGCTT at -80 (score 4.3). Genes: Desal_0829: 4Fe-4S ferredoxin iron-sulfur binding domain protein; Desal_0830: iron-sulfur cluster-binding protein; Desal_0831: cytochrome c family protein; Desal_0832: Cytochrome B561.
- amt-glnB. Site: TTTGGCACAGTCCATGCTT at -65 (score 5.1). Genes: amt (Desal_3066): Ammonium transporter; glnB (Desal_3067): Nitrogen regulatory protein P-II.
- nifV-Desal_0449. Site: TTTGGCATCAATAATGCTT at -58 (score 4.5). Genes: nifV (Desal_0448): Pyruvate carboxyltransferase; Desal_0449: hypothetical protein.
- fliK. Site: TTTGGCACGCCTCGTGAAT at -43 (score 4.7). Genes: fliK (Desal_3007): Flagellar hook-length control protein FliK.
- nudF-glgA-glgB. Site: TTTGGCATACCCATTGCTA at -380 (score 5). Genes: nudF (Desal_2793): ADP-ribose pyrophosphatase (EC 3.6.1.13); glgA (Desal_2792): Glycogen synthase, ADP-glucose transglucosylase (EC 2.4.1.21); glgB (Desal_2791): 1,4-alpha-glucan (glycogen) branching enzyme, GH-13-type (EC 2.4.1.18).
- flgD-flgE. Site: TTTGGCCCGGGAAATGCAA at -115 (score 4.2). Genes: flgD (Desal_3006): Flagellar basal-body rod modification protein FlgD; flgE (Desal_3005): Flagellar hook protein FlgE.
- Desal_0581-Desal_0580-Desal_0579-Desal_0578. Site: TTTGGCACCCAAATTGAAT at -97 (score 4.3). Genes: Desal_0581: CDP-glycerol:poly(glycerophosphate) glycerophosphotransferase (EC 2.7.8.12); Desal_0580: UDP-N-acetylglucosamine pyrophosphorylase related protein; Desal_0579: acylneuraminate cytidylyltransferase; Desal_0578: acylneuraminate cytidylyltransferase.
- flgK-flgL-csrA-fliW. Site: GCTGGCCCAGGCCCTGCTT at -147 (score 4.6). Genes: flgK (Desal_1016): flagellar hook-associated protein FlgK; flgL (Desal_1017): Flagellar hook-associated protein FlgL; csrA (Desal_1018): carbon storage regulator, CsrA; fliW (Desal_1019): Flagellar assembly factor FliW.
- DVU0518. Site: ATTGGCAAGAAACTTGCTG at -104 (score 4.5). Genes: DVU0518 (Desal_1015): FlgN family protein.
- Desal_0577. Site: CTCGGCATCGGCATTGCAT at -221 (score 4.3). Genes: Desal_0577: Methyltransferase type 12.
- flhA. Site: TTTGGCACAGGCCTTGTAT at -180 (score 4.8). Genes: flhA (Desal_2594): Flagellar biosynthesis pathway, component FlhA.
- flhF-fleN-fliA-cheY-fliL-Desal_2600. Site: GATGGTACGCTTCTTGCCT at -107 (score 5). Genes: flhF (Desal_2595): Flagellar biosynthesis protein FlhF; fleN (Desal_2596): Flagellar synthesis regulator FleN; fliA (Desal_2597): RNA polymerase, sigma 28 subunit, FliA/WhiG; cheY (Desal_2598): Chemotaxis regulator - transmits chemoreceptor signals to flagelllar motor components CheY; fliL (Desal_2599): Flagellar biosynthesis protein FliL; Desal_2600: hypothetical protein.
- Desal_2601. Site: GCTGGCGCACCTATTGCCC at -77 (score 4.3). Genes: Desal_2601: hypothetical protein.
- amt-glnB-glnD. Site: TTTGGCACAATGCGTGCTT at -145 (score 4.8). Genes: amt (Desal_3438): Ammonium transporter; glnB (Desal_3437): Nitrogen regulatory protein P-II; glnD (Desal_3436): [Protein-PII] uridylyltransferase (EC 2.7.7.59).
- Desal_2614. Site: GTTGGTACGTTTGCTGCAA at -59 (score 4.3). Genes: Desal_2614: hypothetical protein.
- Desal_2827-Desal_2826. Site: GTTGGCATGACTCTTGTAT at -81 (score 4.8). Genes: Desal_2827: hypothetical protein; Desal_2826: hypothetical protein.
- glnN. Site: TACGGCACGCCTCCTGCTT at -102 (score 5). Genes: glnN (Desal_2290): Glutamine synthetase type III, GlnN (EC 6.3.1.2).
- lpxC. Site: GATGGCATATTATTTGCTG at -43 (score 4.6). Genes: lpxC (Desal_2604): UDP-3-O-[3-hydroxymyristoyl] N-acetylglucosamine deacetylase (EC 3.5.1.-).
- zraP. Site: TTTGGCACAGCACGTGCTT at -67 (score 4.9). Genes: zraP (Desal_0680): Zinc resistance-associated protein.
- zraP. Site: TTTGGCACGGGCCATGCTT at -67 (score 5.2). Genes: zraP (Desal_0681): Zinc resistance-associated protein.
- Desal_3185. Site: TCAGGCATAATTACTGCAT at -65 (score 4). Genes: Desal_3185: hypothetical protein.
- Desal_2292. Site: CATGGCACCAATTATGCTT at -59 (score 4.6). Genes: Desal_2292: methyl-accepting chemotaxis protein.
- Desal_1330. Site: TTTGGCACCCCTTATGCTT at -51 (score 5.1). Genes: Desal_1330: hypothetical protein.
- Desal_3710. Site: AGTGGCCCTTTTTTTGCAA at -67 (score 4.3). Genes: Desal_3710: GGDEF domain protein.
- Desal_3705. Site: ACTGGCACGATTTTGGCTT at -69 (score 4.7). Genes: Desal_3705: hypothetical protein.
- Desal_1157. Site: TTTGGCACGGGGTGTGCAT at -100 (score 4.9). Genes: Desal_1157: TPR repeat-containing protein.
- Desal_2461-Desal_2460. Site: ATTGGCATTACCCTTGCTT at -77 (score 4.8). Genes: Desal_2461: OmpA/MotB domain protein; Desal_2460: MotA/TolQ/ExbB proton channel.
- Desal_2983-Desal_2982. Site: GTAGGCAGGAATATTGCAA at -73 (score 3.9). Genes: Desal_2983: Tetratricopeptide domain protein; Desal_2982: protein of unknown function DUF52.
- Desal_3528-pflA-Desal_3530-Desal_3531-Desal_3532. Site: TCTGGCACAGCCCGTGCTA at -102 (score 4.9). Genes: Desal_3528: Pyruvate formate-lyase (EC 2.3.1.54); pflA (Desal_3529): Pyruvate formate-lyase activating enzyme (EC 1.97.1.4); Desal_3530: C_GCAxxG_C_C family protein; Desal_3531: hypothetical protein; Desal_3532: hypothetical protein.
- Desal_3028-Desal_3027-Desal_3026. Site: ATTGGCACGAATAGAGCTT at -67 (score 3.9). Genes: Desal_3028: OsmC family protein; Desal_3027: dihydrolipoamide dehydrogenase( EC:1.8.1.4 ); Desal_3026: Glycine cleavage system H protein.
- Desal_3549-Desal_3548-Desal_3547-Desal_3546-Desal_3545-Desal_3544-Desal_3543-Desal_3542-Desal_3541-Desal_3540. Site: TTTGGCCCGCTTATTGCTC at -184 (score 5.2). Genes: Desal_3549: choline/carnitine/betaine transporter; Desal_3548: type I phosphodiesterase/nucleotide pyrophosphatase; Desal_3547: hypothetical protein; Desal_3546: hypothetical protein; Desal_3545: hypothetical protein; Desal_3544: OsmC family protein; Desal_3543: hypothetical protein; Desal_3542: protein of unknown function DUF6 transmembrane; Desal_3541: hypothetical protein; Desal_3540: sigma54 specific transcriptional regulator, Fis family.
- nifH-glnB-3-glnB-2-nifD-nifK-DvMF_2618-Desal_0441-Desal_0440-nifE-nifN-nifB. Site: TTTGGCACACCACTTGCCT at -69 (score 5.1). Genes: nifH (Desal_0447): Nitrogenase (molybdenum-iron) reductase and maturation protein NifH; glnB-3 (Desal_0446): Nitrogen regulatory protein P-II; glnB-2 (Desal_0445): Nitrogen regulatory protein P-II; nifD (Desal_0444): Nitrogenase (molybdenum-iron) alpha chain (EC 1.18.6.1); nifK (Desal_0443): Nitrogenase (molybdenum-iron) beta chain (EC 1.18.6.1); DvMF_2618 (Desal_0442): Nitrogenase FeMo-cofactor synthesis FeS core scaffold and assembly protein NifB; Desal_0441: Ferredoxin, 2Fe-2S; Desal_0440: GCN5-related N-acetyltransferase; nifE (Desal_0439): Nitrogenase FeMo-cofactor scaffold and assembly protein NifE; nifN (Desal_0438): Nitrogenase FeMo-cofactor scaffold and assembly protein NifN; nifB (Desal_0437): Nitrogenase FeMo-cofactor synthesis FeS core scaffold and assembly protein NifB.
- ald. Site: TTTGGCATGCGGATTGCCT at -111 (score 4.8). Genes: ald (Desal_3303): Alanine dehydrogenase (EC 1.4.1.1).
- Desal_2196-Desal_2195-Desal_2194-Desal_2193-Desal_2192-Desal_2191. Site: TGTGGCACAGCGTTTGCTC at -88 (score 5). Genes: Desal_2196: integral membrane sensor signal transduction histidine kinase; Desal_2195: response regulator receiver protein; Desal_2194: response regulator receiver protein; Desal_2193: response regulator receiver protein; Desal_2192: hypothetical membrane protein; Desal_2191: hypothetical membrane protein.
- Desal_0416-Desal_0415. Site: TCTGGCCCGCCTTTTGCCT at -87 (score 5.2). Genes: Desal_0416: membrane protein, putative; Desal_0415: hypothetical protein.
- Desal_2513-Desal_2514-Desal_2515-Desal_2516. Site: CAAGGCACGGCTGTTGCTT at -57 (score 4.8). Genes: Desal_2513: hypothetical protein; Desal_2514: 4Fe-4S ferredoxin iron-sulfur binding domain protein; Desal_2515: Iron-sulfur cluster binding protein; Desal_2516: Protein of unknown function CGGC region.
- Desal_0622-DVU2108-mrp. Site: CATGGCACGGACTATGCCT at -30 (score 4.7). Genes: Desal_0622: hypothetical protein; DVU2108 (Desal_0621): Dinitrogenase iron-molybdenum cofactor biosynthesis protein; mrp (Desal_0620): Cytosolic Fe-S cluster assembling factor NBP35.
- flgJ. Site: GACGGTATGCAATTTGCTT at -87 (score 4.3). Genes: flgJ (Desal_1014): Flagellar protein FlgJ [peptidoglycan hydrolase] (EC 3.2.1.-).
- flgF-flgG-flgA-flgH-flgI. Site: TTTGGCCTGCACTTTGCAA at -71 (score 5). Genes: flgF (Desal_1008): Flagellar basal-body rod protein FlgF; flgG (Desal_1009): Flagellar basal-body rod protein FlgG; flgA (Desal_1010): Flagellar basal-body P-ring formation protein FlgA; flgH (Desal_1011): Flagellar L-ring protein FlgH; flgI (Desal_1012): Flagellar P-ring protein FlgI.
- fliR-flhB. Site: ATGGGTCCTGATTTTGCAG at -41 (score 3.4). Genes: fliR (Desal_2592): Flagellar biosynthesis protein FliR; flhB (Desal_2593): Flagellar biosynthesis protein FlhB.
- flaB1. Site: TTTGGCACACGCTCTGCTT at -69 (score 5.1). Genes: flaB1 (Desal_3004): Flagellin (flaB1).
- fliF-fliG-fliH-fliI. Site: AATGGCCCACCATTTGCTT at -50 (score 4.8). Genes: fliF (Desal_1153): Flagellar M-ring protein FliF; fliG (Desal_1152): Flagellar motor switch protein FliG; fliH (Desal_1151): Flagellar assembly protein FliH; fliI (Desal_1150): flagellar protein export ATPase FliI.
- flgB-flgC-fliE. Site: AATGGAACACCTTTTGCTA at -96 (score 4.9). Genes: flgB (Desal_1156): Flagellar basal-body rod protein FlgB; flgC (Desal_1155): Flagellar basal-body rod protein FlgC; fliE (Desal_1154): Flagellar hook-basal body complex protein FliE.
- flgE. Site: TTAGGCACGCCCCTTGCTT at -115 (score 5.2). Genes: flgE (Desal_2938): Flagellar hook protein FlgE.
- Desal_1243. Site: TACGGCACAAATATTGCTT at -38 (score 4.6). Genes: Desal_1243: lipoprotein, putative.
- fliD-fliS. Site: TTTGGCATCCTGATTGCAT at -67 (score 4.9). Genes: fliD (Desal_1249): Flagellar hook-associated protein FliD; fliS (Desal_1248): Flagellin-specific chaperone FliS.
- Desal_0181. Site: TTTGGCAAGGTCATTGCAT at -54 (score 5). Genes: Desal_0181: hypothetical protein.
